Pathway figure: The Natural Product Resveratrol Inhibits Yeast Cell Separation by Extensively Modulating the Transcriptional Landscape and Reprogramming the Intracellular Metabolome
Paper: The Natural Product Resveratrol Inhibits Yeast Cell Separation by Extensively Modulating the Transcriptional Landscape and Reprogramming the Intracellular Metabolome. Zhe Wang, et al. PLoS One. 2016;11(3):e0150156. PMC4780762, F6

Caption: Intracellular pool sizes of metabolic intermediates in the TCA cycle, urea cycle, glycolysis, lipid metabolism pathway, disaccharide metabolism pathway and purine metabolism pathway. Grey fonts represent the undetectable metabolites. The black font represents the unchanged metabolites. The red font represents the significantly increased metabolites (increased pool size>50%, p-value<0.05), and the green font represents the significantly decreased metabolites (decreased pool size>50%, p-value<0.05). The quantitated pool size changes are indicated in .
